nonylphenol
organism not stated, Comparative Toxicogenomics Database, MeSH C025256

Interactions in context:
- Fulvestrant inhibits the reaction [nonylphenol promotes the reaction [AGT protein modified form results in increased secretion of Aldosterone]] (PMID 22001352)
- nonylphenol promotes the reaction [AGT protein modified form results in increased secretion of Aldosterone] (PMID 22001352)
- nonylphenol affects the reaction [Dihydrotestosterone affects the localization of AR protein] (PMID 12805653)
- [nonylphenol co-treated with NR1I2 protein] results in increased expression of CYP3A23-3A1 mRNA (PMID 10707959)
- nonylphenol promotes the reaction [NCOA1 protein binds to NR1I2 protein] (PMID 10707959)
- nonylphenol promotes the reaction [NRIP1 protein binds to NR1I2 protein] (PMID 10707959)
